MNXR146899: ATP:nucleoside-phosphate phosphotransferase

Reaction: ATP + Nucleoside phosphate = ADP + NDP
Not balanced or not checked.
Compounds:
- ATP (MNXM3; chebi:30616), C10H12N5O13P3, charge -4, SMILES NC1=NC=NC2=C1N=CN2[C@@H]1O[C@H](COP(=O)([O-])OP(=O)([O-])OP(=O)([O-])[O-])[C@@H](O)[C@H]1O
- Nucleoside phosphate (MNXM96971; keggC:C01329), C5H10O7P*, charge 0, SMILES [*][C@@H]1O[C@H](COP(=O)(O)O)[C@@H](O)[C@H]1O
- ADP (MNXM40333; chebi:456216), C10H12N5O10P2, charge -3, SMILES NC1=NC=NC2=C1N=CN2[C@@H]1O[C@H](COP(=O)([O-])OP(=O)([O-])[O-])[C@@H](O)[C@H]1O
- NDP (MNXM735704; seedM:cpd00354), C5H9O10P2*, charge -2, SMILES [*][C@@H]1O[C@H](COP(=O)([O-])OP(=O)([O-])O)[C@@H](O)[C@H]1O
EC numbers: 2.7.4.4 (nucleoside-phosphate kinase)

The same reaction in each source database:
- ModelSEED rxn05814 (ATP:nucleoside-phosphate phosphotransferase; R00334): ATP + Nucleoside phosphate = ADP + NDP
